TUB4 (SGD:S000004202)
Organism: Saccharomyces cerevisiae S288C
Type: Gene Ontology causal activity model

Annotated activities:
- TUB4 acts in microtubule nucleation [PMID 11950928]
- TUB4 acts in mitotic spindle organization [PMID 9153752]
- TUB4 acts in microtubule nucleation by spindle pole body [PMID 8707828]
- TUB4 acts in positive regulation of cytoplasmic translation (input ROK1) [PMID 26310304]
- TUB4 has protein binding; input SPC98 [PMID 8670895]
- TUB4 has protein binding; input SPC97 [PMID 9130700]
- TUB4 has structural constituent of cytoskeleton [PMID 8557744]
Other statements:
- TUB4 (located in inner plaque of spindle pole body) [PMID 9215630]
- TUB4 (located in outer plaque of spindle pole body) [PMID 9215630]
- TUB4 (located in spindle pole body) [PMID 24390141]
- TUB4 (part of gamma-tubulin small complex) [PMID 9384578]